Pathway figure: Pathological mechanism of DD induced by the P2X7–NLRP3–IL-1B pathway
Paper: P2X7 receptor mediates NLRP3 inflammasome activation in depression and diabetes. Danwen Wang, et al. Cell Biosci. 2020;10:28. PMC7059335, F3
Text mining of the figure suggests these Homo sapiens genes: P2RX7, NLRP3, IL1B

Caption: Pathological mechanism of DD induced by the P2X7–NLRP3–IL-1β pathway. The activation of P2X7-NLRP3 inflammasome leads to systemic immune responses, inducing depression and diabetes. NLRP3-dependent IL-1β may lead to insulin resistance and impaired insulin signal in depressed patients, thus promoting the occurrence of diabetes. Moreover, the P2X7–NLRP3–IL-1β pathway aggravates metabolic imbalance and triggers the neuroinflammation of the central nervous system, rendering diabetic patients prone to comorbid depression
